(R)-pantothenate biosynthesis in Burkholderia orbicola (strain AU 1054)

Class: Cofactor biosynthesis

Sub-pathway: (R)-pantoate from 3-methyl-2-oxobutanoate
Step 1 of 2: 3-methyl-2-oxobutanoate hydroxymethyltransferase, gene panB (Bcen_0271), UniProt Q1BYX0, EC 2.1.2.11
  (6R)-5,10-methylene-5,6,7,8-tetrahydrofolate + 3-methyl-2-oxobutanoate + H2O = 2-dehydropantoate + (6S)-5,6,7,8-tetrahydrofolate [RHEA:11824]
  Cofactors: Mg(2+)
  Location: Cytoplasm
  Evidence for the pathway: by sequence model

Sub-pathway: beta-alanine from L-aspartate
Step 1 of 1: Aspartate 1-decarboxylase, gene panD (Bcen_1832), UniProt Q1BUH0, EC 4.1.1.11
  L-aspartate + H(+) = beta-alanine + CO2 [RHEA:19497]
  Cofactors: pyruvate
  Location: Cytoplasm
  Function: Catalyzes the pyruvoyl-dependent decarboxylation of aspartate to produce beta-alanine.
  Evidence for the pathway: by sequence model

Sub-pathway: (R)-pantothenate from (R)-pantoate and beta-alanine
Step 1 of 1: Pantothenate synthetase, gene panC (Bcen_1831), UniProt Q1BUH1, EC 6.3.2.1
  (R)-pantoate + beta-alanine + ATP = (R)-pantothenate + AMP + diphosphate + H(+) [RHEA:10912]
  Location: Cytoplasm
  Function: Catalyzes the condensation of pantoate with beta-alanine in an ATP-dependent reaction via a pantoyl-adenylate intermediate.
  Evidence for the pathway: by sequence model
